MNXR158569: HMR 2688

Reaction: (R)-carnitine [side 1] + (11Z)-eicoseneoylcarnitine [side 2] = (R)-carnitine [side 2] + (11Z)-eicoseneoylcarnitine [side 1]
Mass and charge balanced. Transport between compartments.
Compounds:
- (R)-carnitine (MNXM1105737; chebi:16347), C7H15NO3, charge 0, SMILES C[N+](C)(C)C[C@H](O)CC(=O)[O-]
- (11Z)-eicoseneoylcarnitine (MNXM149269; chebi:73118), C27H51NO4, charge 0, SMILES CCCCCCCC/C=C\CCCCCCCCCC(=O)OC(CC(=O)[O-])C[N+](C)(C)C

The same reaction in each source database:
- BiGG HMR_2688 (HMR 2688): L-Carnitine [mitochondrion] + Eicosenoylcarnitine(11) [cytosol] = L-Carnitine [cytosol] + Eicosenoylcarnitine(11) [mitochondrion]
